A KEGG ortholog group

Functional classification
* KEGG Orthology (KO) > Brite Hierarchies > Protein families: genetic information processing > Transcription factors
* Transcription factors > Prokaryotic type > Other transcription factors > Others

Name of this ortholog: transcriptional regulator HilA, main transcriptional regulator of SPI1
KEGG ortholog K22486
Symbol: hilA

Genes in model organisms
* Escherichia coli K-12 MG1655: ygeH

Cross-references
* COG: COG3710

References
* Bajaj V et al. hilA is a novel ompR/toxR family member that activates the expression of Salmonella typhimurium invasion genes. Mol Microbiol 18:715-27 (1995) PMID:8817493
